Pathway figure: Sphingolipid rheostat targeting in adult-type diffuse gliomas
Paper: The role of sphingolipid rheostat in the adult-type diffuse glioma pathogenesis. Ivana Karmelić, et al. Front Cell Dev Biol. 2024;12(NA). PMC11668798, F2
Possible Homo sapiens genes, matched automatically to the figure's text: KDSR, CERS3, CERS5, CERS2, CERS4, CERS1, SMPD1, SGMS1, SGMS2, SGPP1, SGPP2, PLPP2, PLPP1, PLPP3, SGPL1

Caption: The sphingolipid rheostat targeting in adult-type diffuse gliomas. (A) The balance between sphingolipids that act as tumor suppressors (ceramide) and those that act as tumor promoters (sphingosine-1-phosphate, S1P) is controlled by targeting the enzymes of sphingolipid metabolic pathway. Drugs that have been involved in clinical trials on glioma patients are colored blue, while pre-clinical drugs are colored purple. (B) In IDH-wildtype gliomas, the sphingolipid rheostat is shifted towards high S1P levels, promoting anti-apoptotic and pro-survival signaling. In IDH-mutant gliomas, the sphingolipid rheostat is reversed but with preserved anti-apoptotic signaling. Due to the higher vulnerability of IDH-mutated gliomas, the drugs that induce ceramide accumulation or reduce S1P, can further alter the rheostat inducing cell death. SPTLC1 - serine palmitoyltransferase 1; KDSR - 3-ketosphinganine reductase; CERS1-6 - ceramide synthase 1–6; DEGS1 - dihydroceramide desaturase 1; ASAH1 - acid ceramidase; SGPP1/2 - sphingosine-1-phosphate phosphatases 1 and 2; PLPP1-3 - phospholipid phosphatases 1–3; SPHK1/2 - sphingosine kinase 1 and 2; SGPL1 - sphingosine-1-phosphate lyase 1; SMPD1 - acid sphingomyelinase 1; SGMS1/2 - sphingomyelin synthase 1 and 2; THC - ∆9-tetrahydrocannabinol; 2-OHOA - 2-hydroxyoleic acid; TMZ - temozolomide; RT - radiotherapy
